SynGO synapse annotation of Drd1
GO-CAM causal activity model. Organism: Mus musculus.
Rationale: Fig.2: "Expression profiles of dopamine receptors in the striatum" - "In MSNs, the density of cell membrane-attached metal particles for D1R and D2R was comparably high in the soma, dendritic shaft, and dendritic spines (Fig. 2 A-C). In the neuropil, weak immunolabeling for D1R and D2R was also observed in terminals forming symmetric-but not asymmetric-synapses (Fig. 2C)." - Based on the known transmembrane topology of the protein, the "integral component of ... membrane" term was chosen.. Experimental description: "The dorsolateral portion of the striatum in adult male C57BL/6N, NL2-KO (Jackson Laboratory), CAST-KO (43), D1R-KO (44), and D2R-KO (45) mice (1-3 mo of age) was analyzed. "
Gene products: Drd1

Annotated activities:
1. activity of Drd1 [PMID 27035941]
   occurs in: presynaptic membrane (part of GABA-ergic synapse (part of striatum)) [PMID 27035941]